An enzyme

## Reaction
  stearoyl-[acyl-carrier protein] + 2 reduced ferredoxin [iron-sulfur] cluster + O2 + 2 H+ = oleoyl-[acyl-carrier protein] + 2 oxidized ferredoxin [iron-sulfur] cluster + 2 H2O

## Reactions in KEGG
  Hexadecanoyl-[acp] + 2 Reduced ferredoxin + Oxygen + 2 H+ <=> Hexadecenoyl-[acyl-carrier protein] + 2 Oxidized ferredoxin + 2 H2O (R08161)
  Octadecanoyl-[acyl-carrier protein] + 2 Reduced ferredoxin + Oxygen + 2 H+ <=> Oleoyl-[acyl-carrier protein] + 2 Oxidized ferredoxin + 2 H2O (R03370)

## Substrates
  stearoyl-[acyl-carrier protein]; reduced ferredoxin [iron-sulfur] cluster; O2; H+

## Products
  oleoyl-[acyl-carrier protein]; oxidized ferredoxin [iron-sulfur] cluster; H2O

## Pathways
  Fatty acid biosynthesis (map00061)
  Biosynthesis of unsaturated fatty acids (map01040)
  Metabolic pathways (map01100)

The enzyme described above: stearoyl-[acyl-carrier-protein] 9-desaturase
EC 1.14.19.2
Class: Oxidoreductases > Acting on paired donors, with incorporation or reduction of molecular oxygen > With oxidation of a pair of donors resulting in the reduction of O2 to two molecules of water
Systematic name: stearoyl-[acyl-carrier protein],reduced ferredoxin:oxygen oxidoreductase (9,10 cis-dehydrogenating)
Also called: stearyl acyl carrier protein desaturase; stearyl-ACP desaturase; acyl-[acyl-carrier-protein] desaturase; acyl-[acyl-carrier protein],hydrogen-donor:oxygen oxidoreductase

## Comment
  The enzyme is found in the lumen of plastids, where de novo biosynthesis of fatty acids occurs, and acts on freshly synthesized saturated fatty acids that are still linked to acyl-carrier protein. The enzyme determines the position of the double bond by its distance from the carboxylic acid end of the fatty acid. It also acts on palmitoyl-[acyl-carrier-protein] [4,5].

## Orthologs
  acyl-[acyl-carrier protein] desaturase (desA2, K03922)
  acyl-[acyl-carrier protein] desaturase (FAB2, SSI2, K03921): Arabidopsis FTM1, SSI2, AT3G02610, AT3G02620, AT3G02630, AT5G16230, AT5G16240

## History
  EC 1.14.19.2 created 1972 as EC 1.14.99.6, modified 2000, transferred 2000 to EC 1.14.19.2, modified 2015

## References
  Jaworski JG and Stumpf PK. Fat metabolism in higher plants. Properties of a soluble stearyl-acyl carrier protein desaturase from maturing Carthamus tinctorius. Arch Biochem Biophys 162:158-65 (1974) PMID:4831331
  Nagai J and Bloch K. Enzymatic desaturation of stearyl acyl carrier protein. J Biol Chem 243:4626-33 (1968) PMID:4300868
  Shanklin J and Somerville C. Stearoyl-acyl-carrier-protein desaturase from higher plants is structurally unrelated to the animal and fungal homologs. Proc Natl Acad Sci U S A 88:2510-4 (1991) PMID:2006187
  Cahoon EB et al. Redesign of soluble fatty acid desaturases from plants for altered substrate specificity and double bond position. Proc Natl Acad Sci U S A 94:4872-7 (1997) PMID:9144157
  Cao Y et al. Heterologous expression of stearoyl-acyl carrier protein desaturase (S-ACP-DES) from Arabidopsis thaliana in Escherichia coli. Protein Expr Purif 69:209-14 (2010) PMID:19716420
